Category: Nuclear factor I family
Organism: Homo sapiens
Source: HGNC, mainclass

Members (4):
- NFIA, NFIB, NFIC, NFIX